Reaction: Glucosyl 1 3 glucosyl 1 4 alanyl 2 galactosyl 1 3Hep1 heptosyl 1 3 heptosyl 1 5 kdo2 lipidA (MNXM1093027) + UDP-alpha-D-glucose (MNXM1364019) = Lipopolysaccharide core Pputida (MNXM1093315) + UDP (MNXM1102128)
Not balanced or not checked.

The same reaction in each source database:
- BiGG: H+ + UDP C9H11N2O12P2 + Lipopolysaccharide core  Pputida = UDPglucose + Glucosyl  1  3 glucosyl  1  4  alanyl   2  galactosyl  1 3Hep1  heptosyl  1 3  heptosyl  1 5  kdo2 lipidA

Names: Glycosyltransferase IV LPS core synthesis glucosyl 1 6 glucosyl 1 3 glucosyl 1 4 alanyl 2 galactosyl 1 3Hep1 heptosyl 1 3 heptosyl 1 5 kdo2 lipidA

Source identifiers: BiGG LPSGTR4_kt
MetaNetX MNXR159453
